RAB33A (RAB33A, member RAS oncogene family)
Signalling relations curated in SPIKE. Organism: Homo sapiens.

- Member of: Rab GTPases (family)
- Interacts with: RTN4 (IP) [PMID 16189514]; RTN3 (IP) [PMID 16189514]; RABAC1 (IP) [PMID 16189514]